Curated chemical-gene interactions, Comparative Toxicogenomics Database
Organism: Mus musculus

Effects on cell and tissue processes:
- the compound inhibits the reaction [Ascorbic Acid analog results in increased cell death], in Breast, Cell Line, Tumor (PMID 20433922)

Compound: tris(2-carboxyethyl)phosphine (MeSH C080938)
